Caption: Design pathway adopted for naphthalen-1-yloxyacetamide-tethered acrylamide conjugates 5a–j and 6a, 6b
Paper: Design, synthesis and anticancer evaluation of naphthalen-1-yloxyacetamide derivatives against MCF-7 cells. Maha Ali Alghamdi, et al. RSC Adv. 2025 Sep 30;15(43). PMC12481249, F2
Pathway figure: Design pathway adopted for naphthalen-1-yloxyacetamide-tethered acrylamide conjugates 5a–j and 6a, 6b
